Pathway: tRNA-queuosine biosynthesis
Organism: Histophilus somni (strain 129Pt) (Haemophilus somnus)

Class: tRNA modification

Member: S-adenosylmethionine:tRNA ribosyltransferase-isomerase, gene queA (HS_1316), UniProt Q0I4R7, EC 2.4.99.17
  7-aminomethyl-7-carbaguanosine(34) in tRNA + S-adenosyl-L-methionine = epoxyqueuosine(34) in tRNA + adenine + L-methionine + 2 H(+) [RHEA:32155]
  Location: Cytoplasm
  Evidence for the pathway: by sequence model
Member: NADPH-dependent 7-cyano-7-deazaguanine reductase, gene queF (HS_0851), UniProt Q0I3L5, EC 1.7.1.13
  7-aminomethyl-7-carbaguanine + 2 NADP(+) = 7-cyano-7-carbaguanine + 2 NADPH + 3 H(+) [RHEA:13409]
  Location: Cytoplasm
  Function: Catalyzes the NADPH-dependent reduction of 7-cyano-7-deazaguanine (preQ0) to 7-aminomethyl-7-deazaguanine (preQ1).
  Evidence for the pathway: by sequence model
Member: Epoxyqueuosine reductase QueH, gene queH (HS_0243), UniProt Q0I1Q0, EC 1.17.99.6
  epoxyqueuosine(34) in tRNA + AH2 = queuosine(34) in tRNA + A + H2O [RHEA:32159] PMID:28128549
  Evidence for the pathway: curator inference (PMID:28128549)
Member: Queuine tRNA-ribosyltransferase, gene tgt (HS_1315), UniProt Q0I4R8, EC 2.4.2.29
  7-aminomethyl-7-carbaguanine + guanosine(34) in tRNA = 7-aminomethyl-7-carbaguanosine(34) in tRNA + guanine [RHEA:24104]
  Cofactors: Zn(2+)
  Evidence for the pathway: by sequence model
